Curated chemical-gene interactions, Comparative Toxicogenomics Database
Organism: Drosophila melanogaster

The compound results in increased mutagenesis of gene:
- w (PMID 7968576)

Compound: methabenzthiazuron (MeSH C011912)
